E2F4-p107-cyclinE complex
Homo sapiens, CORUM

In proliferating MCF-7 cells the complex contains mostly cyclin A. After overexpression of cyclin E most of the complexes contain cyclin E.

Functions: G1/S transition of mitotic cell cycle; nucleus
Cell line: MCF-7 cells
Purification: electrophoretic mobility supershift assay
Reference: PMID 12096339

Subunits (3):
- CCNE1 (cyclin E1): G1/S-specific cyclin-E1
- E2F4 (E2F transcription factor 4): Transcription factor E2F4
- RBL1 (RB transcriptional corepressor like 1): Retinoblastoma-like protein 1
